Organism: Caldanaerobacter subterraneus subsp. tengcongensis (strain DSM 15242 / JCM 11007 / NBRC 100824 / MB4) (Thermoanaerobacter tengcongensis)

Regulator: Arginine repressor, gene argR (TTE1301), UniProt Q8RAC2
  Location: Cytoplasm
  Function: Regulates arginine biosynthesis genes.

Sub-pathway: L-ornithine and N-acetyl-L-glutamate from L-glutamate and N(2)-acetyl-L-ornithine (cyclic)
Step 1 of 1: Arginine biosynthesis bifunctional protein ArgJ, gene argJ (TTE2497), UniProt Q8R7B9, EC 2.3.1.35, 2.3.1.1
  N(2)-acetyl-L-ornithine + L-glutamate = N-acetyl-L-glutamate + L-ornithine [RHEA:15349]
  L-glutamate + acetyl-CoA = N-acetyl-L-glutamate + CoA + H(+) [RHEA:24292]
  Location: Cytoplasm
  Evidence for the pathway: by sequence model

Sub-pathway: N(2)-acetyl-L-ornithine from L-glutamate
Step 1 of 4: Arginine biosynthesis bifunctional protein ArgJ, gene argJ (TTE2497), UniProt Q8R7B9, EC 2.3.1.35, 2.3.1.1
  N(2)-acetyl-L-ornithine + L-glutamate = N-acetyl-L-glutamate + L-ornithine [RHEA:15349]
  L-glutamate + acetyl-CoA = N-acetyl-L-glutamate + CoA + H(+) [RHEA:24292]
  Location: Cytoplasm
  Evidence for the pathway: by sequence model
Step 2 of 4: Acetylglutamate kinase, gene argB (TTE2496), UniProt Q8R7C0, EC 2.7.2.8
  N-acetyl-L-glutamate + ATP = N-acetyl-L-glutamyl 5-phosphate + ADP [RHEA:14629]
  Location: Cytoplasm
  Function: Catalyzes the ATP-dependent phosphorylation of N-acetyl-L-glutamate.
  Evidence for the pathway: by sequence model
Step 3 of 4: N-acetyl-gamma-glutamyl-phosphate reductase, gene argC (TTE2498), UniProt Q8R7B8, EC 1.2.1.38
  N-acetyl-L-glutamate 5-semialdehyde + phosphate + NADP(+) = N-acetyl-L-glutamyl 5-phosphate + NADPH + H(+) [RHEA:21588]
  Location: Cytoplasm
  Evidence for the pathway: by sequence model
Step 4 of 4: Acetylornithine aminotransferase, gene argD (TTE2495), UniProt Q8R7C1, EC 2.6.1.11
  N(2)-acetyl-L-ornithine + 2-oxoglutarate = N-acetyl-L-glutamate 5-semialdehyde + L-glutamate [RHEA:18049]
  Cofactors: pyridoxal 5'-phosphate
  Location: Cytoplasm
  Evidence for the pathway: by sequence model

Sub-pathway: carbamoyl phosphate from bicarbonate
Step 1 of 1: Carbamoyl phosphate synthase small chain, gene carA (TTE0815), UniProt Q8RBK1, EC 6.3.5.5
  hydrogencarbonate + L-glutamine + 2 ATP + H2O = carbamoyl phosphate + L-glutamate + 2 ADP + phosphate + 2 H(+) [RHEA:18633]
  L-glutamine + H2O = L-glutamate + NH4(+) [RHEA:15889]
  Evidence for the pathway: by sequence model
Step 1 of 1: Carbamoyl phosphate synthase large chain, gene carB (TTE0816), UniProt Q8RBK0, EC 6.3.4.16, 6.3.5.5
  hydrogencarbonate + L-glutamine + 2 ATP + H2O = carbamoyl phosphate + L-glutamate + 2 ADP + phosphate + 2 H(+) [RHEA:18633]
  hydrogencarbonate + NH4(+) + 2 ATP = carbamoyl phosphate + 2 ADP + phosphate + 2 H(+) [RHEA:18029]
  Cofactors: Mg(2+), Mn(2+)
  Function: Large subunit of the glutamine-dependent carbamoyl phosphate synthetase (CPSase). CPSase catalyzes the formation of carbamoyl phosphate from the ammonia moiety of glutamine, carbonate, and phosphate donated by ATP, constituting the first step of 2 biosynthetic pathways, one leading to arginine and/or urea and the other to pyrimidine nucleotides. The large subunit (synthetase) binds the substrates ammonia (free or transferred from glutamine from the small subunit), hydrogencarbonate and ATP and carries out an ATP-coupled ligase reaction, activating hydrogencarbonate by forming carboxy phosphate which reacts with ammonia to form carbamoyl phosphate.
  Evidence for the pathway: by sequence model

Sub-pathway: L-arginine from L-ornithine and carbamoyl phosphate
Step 1 of 3: Ornithine carbamoyltransferase, gene argF (TTE0532), UniProt Q8RCA4, EC 2.1.3.3
  carbamoyl phosphate + L-ornithine = L-citrulline + phosphate + H(+) [RHEA:19513]
  Location: Cytoplasm
  Evidence for the pathway: by sequence model
Step 2 of 3: Argininosuccinate synthase, gene argG (TTE2494), UniProt Q8R7C2, EC 6.3.4.5
  L-citrulline + L-aspartate + ATP = 2-(N(omega)-L-arginino)succinate + AMP + diphosphate + H(+) [RHEA:10932]
  Location: Cytoplasm
  Evidence for the pathway: by sequence model
Step 3 of 3: Argininosuccinate lyase, gene argH (TTE2493), UniProt Q8R7C3, EC 4.3.2.1
  2-(N(omega)-L-arginino)succinate = fumarate + L-arginine [RHEA:24020]
  Location: Cytoplasm
  Evidence for the pathway: by sequence model

Pathway: L-arginine biosynthesis (amino-acid biosynthesis) in Caldanaerobacter subterraneus subsp. tengcongensis (strain DSM 15242 / JCM 11007 / NBRC 100824 / MB4) (Thermoanaerobacter tengcongensis).
